Possible Homo sapiens genes, matched automatically to the figure's text: LALBA, UGP2, SCD, ACADL, ACADS, B4GALT1

Caption: An comprehesive metabolomics and transcriptomics study to identify metabolic pathway alterations in CFG treatment of ovarian tumor-bearing mice in vivo. (A) Integrative co-analysis of metabolomics and transcriptomics. Significance was determined as p<0.05. (B) Pathway illustration of galactose metabolism. (C) Pathway illustration of fatty acid elongation, oxidation and metabolism. (D) A Schematic to show the differential metabolic pathways involved in CFG treatment of ovarian cancer.
Paper: Compound Fuling Granule Suppresses Ovarian Cancer Development and Progression by disrupting mitochondrial function, galactose and fatty acid metabolism. Shanming Ruan, et al. J Cancer. 2018;9(18):3382-3393. PMC6160678, F6
Pathway figure: An comprehesive metabolomics and transcriptomics study to identify metabolic pathway alterations in CFG treatment of ovarian tumor-bearing mice in vivo
